Pathway: N(7)-methylguanine-tRNA biosynthesis
Organism: Staphylococcus aureus (strain N315)

Class: tRNA modification

Member: tRNA (guanine-N(7)-)-methyltransferase, gene trmB (SA1569), UniProt P67501, EC 2.1.1.33
  guanosine(46) in tRNA + S-adenosyl-L-methionine = N(7)-methylguanosine(46) in tRNA + S-adenosyl-L-homocysteine [RHEA:42708]
  Evidence for the pathway: by sequence model
